microRNA: hsa-miR-517b-3p
Species: Homo sapiens
Database: miRTarBase
Content: experimentally tested microRNA to target interactions; genes are those of the organism named

Weak evidence from HITS-CLIP, PMID 22927820 (1):
HNRNPU

Weak evidence from HITS-CLIP, PMID 23706177 (1):
ZNF431

Weak evidence from HITS-CLIP, PMID 23824327 (2):
NACC2, THAP2

Weak evidence from PAR-CLIP, HITS-CLIP, PMID 21572407 (1):
- DBN1 (drebrin 1)

Weak evidence from PAR-CLIP, PMID 21572407 (1):
DNAJC28

Weak evidence from PAR-CLIP, PMID 22012620 (1):
USP1

Weak evidence from PAR-CLIP, PMID 23446348 (1):
- NUP42 (nucleoporin 42)

Weak evidence from PAR-CLIP, PMID 23592263 (1):
EFHD2

Weak evidence from PAR-CLIP, PMID 26701625 (1):
- RUSF1 (RUS family member 1)

Weak evidence from PAR-CLIP, PMID 27292025 (1):
- THOC5 (THO complex subunit 5)
